# LSM1-7 complex
Organism: Saccharomyces cerevisiae S288C
Complex Portal accession: CPX-45
Assembly: Heteroheptamer

Lsm1-7 is a complex conserved in all eukaryotes and has similar function to the homohexamer Hfq in bacteria. It is an important part of cytoplasmic mRNA degradation. It preferentially binds oligo-adenylated (but not poly-A) mRNAs at their 3' end and promotes decapping at the 5' end thereby directing the mRNA for degradation through the 5' to 3' pathway. Lsm1-7 in yeast can be isolated as part of the Lsm1-7-Pat1 complex.

Gene Ontology: cytoplasmic mRNA processing body (GO:0000932); deadenylation-dependent decapping of nuclear-transcribed mRNA (GO:0000290); mRNA 3' UTR binding (GO:0003730)

Components:
- LSM2 (LSM complex subunit LSM2, UniProt P38203), 1 copy
- LSM4 (LSM complex subunit LSM4, UniProt P40070), 1 copy
- LSM5 (LSM complex subunit LSM5, UniProt P40089), 1 copy
- LSM1 (LSM1-LSM7 complex subunit LSM1, UniProt P47017), 1 copy
- LSM7 (LSM complex subunit LSM7, UniProt P53905), 1 copy
- LSM3 (LSM complex subunit LSM3, UniProt P57743), 1 copy
- LSM6 (LSM complex subunit LSM6, UniProt Q06406), 1 copy

PDB structures: 4M75, 4C92
Evidence: physical interaction evidence used in manual assertion (ECO:0000353)
References: PMID 24139796, PMID 23392247